MNXR158151: reaction in the MetaNetX namespace

Reaction: 7 CO2 (MNXM13) + 14 NADP(+) (MNXM5) + 7 acyl carrier protein + Hexanoyl acyl carrier protein (MNXM742037) = Acetyl-[pcp] (MNXM727672) + 7 carboxyacetyl-[acyl-carrier protein] (MNXM731937) + 14 NADPH (MNXM738702)
Not balanced or not checked.
Compounds:
- CO2 (MNXM13; chebi:16526), CO2, charge 0, SMILES O=C=O
- NADP(+) (MNXM5; chebi:58349), C21H25N7O17P3, charge -3, SMILES NC(=O)C1=CC=C[N+]([C@@H]2O[C@H](COP(=O)([O-])OP(=O)([O-])OC[C@H]3O[C@@H](N4C=NC5=C4N=CN=C5N)[C@H](OP(=O)([O-])[O-])[C@@H]3O)[C@@H](O)[C@H]2O)=C1
- acyl carrier protein (named as in the source reaction)
- Hexanoyl acyl carrier protein (MNXM742037; biggM:hexacp), C17H31N2O8PS*, charge -1, SMILES [*]OP(=O)([O-])OCC(C)(C)C(O)C(=O)NCCC(=O)NCCSC(=O)CCCCC
- Acetyl-[pcp] (MNXM727672; chebi:2410), C2H3OS*, charge 0, SMILES [*]SC(C)=O
- carboxyacetyl-[acyl-carrier protein] (MNXM731937; chebi:17330), C3H3O3S*, charge 0, SMILES [*]SC(=O)CC(=O)O
- NADPH (MNXM738702; chebi:57783), C21H26N7O17P3, charge -4, SMILES NC(=O)C1=CN([C@@H]2O[C@H](COP(=O)([O-])OP(=O)([O-])OC[C@H]3O[C@@H](N4C=NC5=C4N=CN=C5N)[C@H](OP(=O)([O-])[O-])[C@@H]3O)[C@@H](O)[C@H]2O)C=CC1

The same reaction in each source database:
- BiGG HEXACP: 7 Acyl carrier protein + 7 CO2 CO2 + 14 Nicotinamide adenine dinucleotide phosphate + Hexanoyl acyl carrier protein = Acetyl-ACP + 7 Malonyl-[acyl-carrier protein] + 14 Nicotinamide adenine dinucleotide phosphate - reduced
